VEGFA
Type: protein
Organism: Homo sapiens
Identifier: P15692
Protein name: Vascular endothelial growth factor A, long form

Curated causal relations that act on it:
HIF1A (Hypoxia-inducible factor 1-alpha) up-regulates the quantity of VEGFA by transcriptional regulation.
  Evidence (PMID 8387214; Homo sapiens): Transcription of the human erythropoietin (EPO) gene is activated in Hep3B cells exposed to hypoxia. Hypoxia-inducible factor 1 (HIF-1) is a nuclear factor whose DNA binding activity is induced by hypoxia in Hep3B cells, and HIF-1 binds at a site in the EPO gene enhancer that is required for hypoxic activation of transcription.

MYC (Myc proto-oncogene protein) increases the expression of VEGFA by transcriptional regulation (indirect).
  Evidence (PMID 12368264; Mus musculus): These defects are intrinsic to c-Myc, and are in part associated with a requirement for c-Myc for the expression of vascular endothelial growth factor (VEGF), as VEGF can partially rescue these defects.

MYOD/E12E47 (complex: MYOD1, TCF3) increases the expression of VEGFA by transcriptional regulation.
  Evidence (PMID 18094043; Mus musculus, skeletal muscle): we further demonstrate that the myogenic transcription factor, MyoD, and its heterodimeric binding proteins E12 and E47, up-regulate the expression of endogenous VEGF through direct interaction with the VEGF promoter.

MYOD1 (Myoblast determination protein 1) increases the expression of VEGFA by transcriptional regulation.
  Evidence (PMID 18094043; Mus musculus, skeletal muscle): We further demonstrate that the myogenic transcription factor, MyoD, and its heterodimeric binding proteins E12 and E47, up-regulate the expression of endogenous VEGF through direct interaction with the VEGF promoter.

RUNX2 (Runt-related transcription factor 2) increases the expression of VEGFA by transcriptional regulation (indirect).
  Evidence (PMID 22641097; Homo sapiens, thyroid cancer cell line): Effective silencing of Runx2 by short interfering RNA (siRNA) demonstrated downregulation of EMT-related molecules (SNAI2, SNAI3 and TWIST1), MMP2 and vasculogenic factors (VEGFA and VEGFC) in thyroid carcinoma cells.

STAT3 (Signal transducer and activator of transcription 3) increases the expression of VEGFA by transcriptional regulation.
  Evidence (PMID 12545153; Homo sapiens): Stat3 directly regulated the promoter of the VEGF gene. Blockade of activated Stat3 by ectopic expression of dominant-negative Stat3 significantly inhibited VEGF expression, and the growth and metastasis of human pancreatic cancer cells.

bevacizumab (antibody) down-regulates the activity of VEGFA by binding.
  Evidence (PMID 15961063; Homo sapiens, colorectal cancer cell): Clinical trials with VEGF inhibitors in a variety of malignancies are ongoing. Recently, a humanized anti-VEGF monoclonal antibody (bevacizumab; Avastin) has been approved by the FDA as a first-line treatment for metastatic colorectal cancer in combination with chemotherapy.

Aflibercept (chemical) down-regulates the activity of VEGFA by chemical inhibition.
  Evidence (PMID 22813448; Homo sapiens): Aflibercept, a fusion protein with binding domains from native VEGF receptors, binds VEGF-A, VEGF-B, and placental growth factors 1 and 2 with high affinity.This soluble decoy receptor is produced by fusing all-human DNA sequences of the second immunoglobulin (Ig) domain of human VEGF receptor (VEGFR) 1 to the third Ig domain of human VEGFR-2, which then is fused to the Fc region of human IgG-1.2 Aflibercept binds to all VEGF-A and VEGF-B isoforms, as well as the highly related placental growth factor.

hsa-miR-199a-5p (microRNA) represses the expression of VEGFA by post transcriptional regulation.
  Evidence (PMID 25444917; Homo sapiens, JJ012 cell): Taken together, these data demonstrated that miR-199a directly represses the VEGF-A protein expression through binding to the 3′UTR of the human VEGF-A gene.

hsa-miR-200b-5p (microRNA) represses the expression of VEGFA by post transcriptional regulation.
  Evidence (PMID 25301739; Homo sapiens, JJ012 cell): Taken together, data indicate miR-200b directly repressing VEGF-A protein expression via binding to 3′UTR of human VEGF-A gene.

hsa-miR-30a-3p (microRNA) represses the expression of VEGFA by post transcriptional regulation.
  Evidence (PMID 26675258; Homo sapiens, epithelial ovarian cancer cell): Overexpression of miR-30a reverts EMT phenotype and impairs cell invasion and plasticity, and VEGF production

HIC1 (Hypermethylated in cancer 1 protein) represses the expression of VEGFA by transcriptional regulation (indirect).
  Evidence (PMID 24067369; Homo sapiens, MDA-MB-231 cell): HIC1 suppressing the VEGF and c-Myc promoter activity and the colony formation of MDA-MB 231 cells were STAT3-dependent.

ZMYND8 (MYND-type zinc finger-containing chromatin reader ZMYND8) represses the expression of VEGFA by transcriptional regulation.
  Evidence (PMID 27477906; Homo sapiens, prostate cancer cell line): Our quantitative ChIP experiments confirmed that ZMYND8 and JARID1D were co-localized at Slug, CD44, VEGFA, and EGFR genes (Figures 4F–4I). Our ChIP results also showed that ZMYND8 repressed and occupied other JARID1D target genes, such as the matrix metalloproteinase 1 (MMP1) and MMP3, that we previously reported